Organism: Mus musculus

Ligands in cell-cell communication lists:
1. Cholesterol: listed by MEBOCOST; metabolite nuclear receptor
2. Cholesterol (made or released through Cel): listed by CellChatDB v2; Cholesterol signalling; non-protein signaling
3. Cholesterol (made or released through Dhcr24): listed by CellChatDB v2; Cholesterol signalling; non-protein signaling
4. Cholesterol (made or released through Dhcr7): listed by CellChatDB v2; Cholesterol signalling; non-protein signaling
5. Cholesterol (made or released through Lipa): listed by CellChatDB v2; Cholesterol signalling; non-protein signaling
6. Pristanic acid: listed by MEBOCOST; metabolite nuclear receptor

Receptor: Rorc
Protein name: Nuclear receptor ROR-gamma